A KEGG ortholog group

Pathways
  Two-component system (map02020)

Name of this ortholog: ATP-binding cassette, subfamily B, bacterial RtxE
KEGG ortholog K12531
Symbol: rtxE, fitC
